Ecscr (MGI:MGI:1915795)
Organism: Mus musculus
Type: Gene Ontology causal activity model

Annotated activities:
- Ecscr acts causally upstream of or within negative regulation of angiogenesis [PMID 19416853]
- Ecscr acts causally upstream of or within positive regulation of endothelial cell apoptotic process [PMID 19416853]
- Ecscr acts causally upstream of or within positive regulation of proteasomal protein catabolic process [PMID 19416853]
Other statements:
- Ecscr (located in cytosol) [PMID 19416853]
- Ecscr (located in plasma membrane) [PMID 19416853]